MNXR137426: fatty acid synthase (n-C14:1)

Reaction: malonyl-CoA (MNXM1106093) + dodecanoate (MNXM402) + O2 (MNXM735438) + 3 NADPH (MNXM738702) = CO2 (MNXM13) + 3 NADP(+) (MNXM5) + CoA (MNXM727276) + tetradecenoic acid (MNXM83847) + 3 H2O (WATER)
Not balanced or not checked.
Compounds:
- malonyl-CoA (MNXM1106093; chebi:57384), C24H33N7O19P3S, charge -5, SMILES CC(C)(COP(=O)([O-])OP(=O)([O-])OC[C@H]1O[C@@H](N2C=NC3=C2N=CN=C3N)[C@H](O)[C@@H]1OP(=O)([O-])[O-])[C@@H](O)C(=O)NCCC(=O)NCCSC(=O)CC(=O)[O-]
- dodecanoate (MNXM402; chebi:18262), C12H23O2, charge -1, SMILES CCCCCCCCCCCC(=O)[O-]
- O2 (MNXM735438; chebi:15379), O2, charge 0, SMILES O=O
- NADPH (MNXM738702; chebi:57783), C21H26N7O17P3, charge -4, SMILES NC(=O)C1=CN([C@@H]2O[C@H](COP(=O)([O-])OP(=O)([O-])OC[C@H]3O[C@@H](N4C=NC5=C4N=CN=C5N)[C@H](OP(=O)([O-])[O-])[C@@H]3O)[C@@H](O)[C@H]2O)C=CC1
- CO2 (MNXM13; chebi:16526), CO2, charge 0, SMILES O=C=O
- NADP(+) (MNXM5; chebi:58349), C21H25N7O17P3, charge -3, SMILES NC(=O)C1=CC=C[N+]([C@@H]2O[C@H](COP(=O)([O-])OP(=O)([O-])OC[C@H]3O[C@@H](N4C=NC5=C4N=CN=C5N)[C@H](OP(=O)([O-])[O-])[C@@H]3O)[C@@H](O)[C@H]2O)=C1
- CoA (MNXM727276; chebi:57287), C21H32N7O16P3S, charge -4, SMILES CC(C)(COP(=O)([O-])OP(=O)([O-])OC[C@H]1O[C@@H](N2C=NC3=C2N=CN=C3N)[C@H](O)[C@@H]1OP(=O)([O-])[O-])[C@@H](O)C(=O)NCCC(=O)NCCS
- tetradecenoic acid (MNXM83847; chebi:36004), CHO2*, charge 0, SMILES [*]C(=O)O
- H2O (WATER; mnx:WATER), H2O, charge 0, SMILES [H]O[H]

The same reaction in each source database:
- ModelSEED rxn13281 (fatty acid synthase (n-C14:1); FAS141): 3 NADPH + O2 + 4 H+ + Malonyl-CoA + ddca = 3 H2O + 3 NADP + CoA + CO2 + tetradecenoate
